Organism: Homo sapiens
Source: CORUM
Cell line: HeLa cells
Purification: coimmunoprecipitation
Reference: PMID 23791178

Subunits (2):
- ESYT2 (extended synaptotagmin 2): Extended synaptotagmin-2
- ESYT1 (extended synaptotagmin 1): Extended synaptotagmin-1

Complex: ESYT1-ESYT2 complex
Functions: endoplasmic reticulum
